Reaction: Co(I)-[corrinoid Fe-S protein] + (6S)-5-methyl-5,6,7,8-tetrahydrofolate = methyl-Co(III)-[corrinoid Fe-S protein] + (6S)-5,6,7,8-tetrahydrofolate
Not balanced or not checked.
Compounds:
- Co(I)-[corrinoid Fe-S protein] (MNXM1090246; rheaG:11110)
- (6S)-5-methyl-5,6,7,8-tetrahydrofolate (MNXM1363963; chebi:18608), C20H23N7O6, charge -2, SMILES CN1C2=C(N=C(N)NC2=O)NC[C@@H]1CNC1=CC=C(C(=O)N[C@@H](CCC(=O)[O-])C(=O)[O-])C=C1
- methyl-Co(III)-[corrinoid Fe-S protein] (MNXM1090247; rheaG:11111)
- (6S)-5,6,7,8-tetrahydrofolate (MNXM1103936; chebi:57453), C19H21N7O6, charge -2, SMILES NC1=NC2=C(N[C@@H](CNC3=CC=C(C(=O)N[C@@H](CCC(=O)[O-])C(=O)[O-])C=C3)CN2)C(=O)N1

The same reaction in each source database:
- Rhea: methyl-Co(III)-[corrinoid Fe-S protein] + (6S)-5,6,7,8-tetrahydrofolate = Co(I)-[corrinoid Fe-S protein] + (6S)-5-methyl-5,6,7,8-tetrahydrofolate + H(+)

Names: 5-methyltetrahydrofolate:corrinoid/iron-sulfur protein Co-methyltransferase
EC numbers: 2.1.1.258 (5-methyltetrahydrofolate:corrinoid/iron-sulfur protein Co-methyltransferase)
Source identifiers: Rhea 45200
MetaNetX MNXR168626
